Ortholog: 1-phosphofructokinase
KEGG ortholog K00882
Symbol: fruK
EC: 2.7.1.56

## Reactions catalysed
- ATP + D-Fructose 1-phosphate <=> ADP + beta-D-Fructose 1,6-bisphosphate (R02071)
- ATP + D-Fructose 1-phosphate <=> ADP + D-Fructose 1,6-bisphosphate (R13203)

## Pathways
- Fructose and mannose metabolism (map00051)
- Metabolic pathways (map01100)
- Phosphotransferase system (PTS) (map02060)

## Functional classification
- Enzymes > 2. Transferases > 2.7  Transferring phosphorus-containing groups > 2.7.1  Phosphotransferases with an alcohol group as acceptor > 2.7.1.56  1-phosphofructokinase

## Genes in model organisms
- Escherichia coli K-12 MG1655: fruK
- Bacillus subtilis subsp. subtilis 168: fruK
- Pseudomonas aeruginosa PAO1: fruK

## Cross-references
- COG: COG1105
- GO: 0008662

## References
- Orchard LM and Kornberg HL. Sequence similarities between the gene specifying 1-phosphofructokinase (fruK), genes specifying other kinases in Escherichia coli K12, and lacC of Staphylococcus aureus. Proc Biol Sci 242:87-90 (1990) PMID:1981619
- Pickl A et al. Fructose degradation in the haloarchaeon Haloferax volcanii involves a bacterial type phosphoenolpyruvate-dependent phosphotransferase system, fructose-1-phosphate kinase, and class II fructose-1,6-bisphosphate aldolase. J Bacteriol 194:3088-97 (2012) doi:10.1128/JB.00200-12
